A KEGG ortholog group

## Functional classification
KEGG Orthology (KO) > Brite Hierarchies > Protein families: genetic information processing > Ubiquitin system
Enzymes > 2. Transferases > 2.3  Acyltransferases > 2.3.2  Aminoacyltransferases > 2.3.2.26  HECT-type E3 ubiquitin transferase
Ubiquitin system > Ubiquitin ligases (E3) > HECT type E3

The ortholog described above: E3 ubiquitin-protein ligase HECTD2
KEGG ortholog K12232
Symbol: HECTD2
EC: 2.3.2.26

## Genes in model organisms
Homo sapiens (human): HECTD2
Mus musculus (house mouse): Hectd2
Saccharomyces cerevisiae (budding yeast): HUL4
Rattus norvegicus (rat): Hectd2
Danio rerio (zebrafish): hectd2
Schizosaccharomyces pombe (fission yeast): mug30

## References
Lloyd SE et al. HECTD2 is associated with susceptibility to mouse and human prion disease. PLoS Genet 5:e1000383 (2009) PMID:19214206
Vanacova S et al. A new yeast poly(A) polymerase complex involved in RNA quality control. PLoS Biol 3:e189 (2005) PMID:15828860
